MNXR203807: reaction in the MetaNetX namespace

Reaction: N-carbamoyl-L-phenylalanine + 2 H(+) + H2O = CO2 + NH4(+) + L-phenylalanine
Mass and charge balanced.

The same reaction in each source database:
- Rhea 83911: N-carbamoyl-L-phenylalanine + H2O + 2 H(+) = L-phenylalanine + NH4(+) + CO2
